MNXR150193: reaction in the MetaNetX namespace

Reaction: alpha-D-ribose = beta-D-ribofuranose
Mass and charge balanced.
Compounds:
- alpha-D-ribose (MNXM1108050; chebi:45506), C5H10O5, charge 0, SMILES OC[C@H]1O[C@H](O)[C@H](O)[C@@H]1O
- beta-D-ribofuranose (MNXM3548; chebi:47002), C5H10O5, charge 0, SMILES OC[C@H]1O[C@@H](O)[C@H](O)[C@@H]1O

The same reaction in each source database:
- MetaCyc RXN-14904: alpha-D-ribofuranose <=> beta-D-ribofuranose
